One subsystem of OptFlux repository model iOD907, a genome-scale metabolic model of Kluyveromyces lactis NRRL Y-1140: 14 reactions and 3 genes.

- C00003 NAD+ + C05268 (S)-Hydroxyhexanoyl-CoA ⇌ C05269 3-Oxohexanoyl-CoA + C00004 NADH + C00080 H+ in the mitochondrial. R04748 C4 ((S)-Hydroxyhexanoyl-CoA+NAD+<=>3-Oxohexanoyl-CoA+NADH+H+) (EC 1.1.1.211, 1.1.1.35), encoded by FOX2_KLULA_KLLA0E13817g or IFA38_KLLA0B09812g. KEGG R04748.
- C00003 NAD+ + C05258 (S)-3-Hydroxyhexadecanoyl-CoA ⇌ C05259 3-Oxopalmitoyl-CoA + C00004 NADH + C00080 H+ in the mitochondrial. R04737 C4 ((S)-3-Hydroxyhexadecanoyl-CoA+NAD+<=>3-Oxopalmitoyl-CoA+NADH+H+) (EC 1.1.1.211, 1.1.1.35), encoded by FOX2_KLULA_KLLA0E13817g or IFA38_KLLA0B09812g. KEGG R04737.
- C05266 (S)-3-Hydroxyoctanoyl-CoA + C00003 NAD+ ⇌ C05267 3-Oxooctanoyl-CoA + C00004 NADH + C00080 H+ in the mitochondrial. R04745 C4 ((S)-3-Hydroxyoctanoyl-CoA+NAD+<=>3-Oxooctanoyl-CoA+NADH+H+) (EC 1.1.1.211, 1.1.1.35), encoded by FOX2_KLULA_KLLA0E13817g or IFA38_KLLA0B09812g. KEGG R04745.
- C05264 (S)-Hydroxydecanoyl-CoA + C00003 NAD+ ⇌ C05265 3-Oxodecanoyl-CoA + C00004 NADH + C00080 H+ in the mitochondrial. R04743 C4 ((S)-Hydroxydecanoyl-CoA+NAD+<=>3-Oxodecanoyl-CoA+NADH+H+) (EC 1.1.1.211, 1.1.1.35), encoded by FOX2_KLULA_KLLA0E13817g or IFA38_KLLA0B09812g. KEGG R04743.
- C05262 (S)-3-Hydroxydodecanoyl-CoA + C00003 NAD+ ⇌ C00004 NADH + C00080 H+ + C05263 3-Oxododecanoyl-CoA in the mitochondrial. R04741 C4 ((S)-3-Hydroxydodecanoyl-CoA+NAD+<=>3-Oxododecanoyl-CoA+NADH+H+) (EC 1.1.1.211, 1.1.1.35), encoded by FOX2_KLULA_KLLA0E13817g or IFA38_KLLA0B09812g. KEGG R04741.
- C00024 Acetyl-CoA + C02593 Tetradecanoyl-CoA ⇌ C05259 3-Oxopalmitoyl-CoA + C00010 CoA in the mitochondrial. R03991 C4 (Tetradecanoyl-CoA+Acetyl-CoA<=>CoA+3-Oxopalmitoyl-CoA) (EC 2.3.1.16), encoded by POT1_KLULA_KLLA0F10879g. KEGG R03991.
- C00024 Acetyl-CoA + C00040 Acyl-CoA ⇌ C00010 CoA + C00264 3-Oxoacyl-CoA in the mitochondrial. R00391 C4 (Acyl-CoA+Acetyl-CoA<=>CoA+3-Oxoacyl-CoA) (EC 2.3.1.16), encoded by POT1_KLULA_KLLA0F10879g. KEGG R00391.
- C05264 (S)-Hydroxydecanoyl-CoA ⇌ C05275 trans-Dec-2-enoyl-CoA + C00001 H2O in the mitochondrial. R04744 C4 ((S)-Hydroxydecanoyl-CoA<=>trans-Dec-2-enoyl-CoA+H2O) (EC 4.2.1.17, 4.2.1.74), encoded by FOX2_KLULA_KLLA0E13817g. KEGG R04744.
- C05266 (S)-3-Hydroxyoctanoyl-CoA ⇌ C00001 H2O + C05276 trans-Oct-2-enoyl-CoA in the mitochondrial. R04746 C4 ((S)-3-Hydroxyoctanoyl-CoA<=>trans-Oct-2-enoyl-CoA+H2O) (EC 4.2.1.17, 4.2.1.74), encoded by FOX2_KLULA_KLLA0E13817g. KEGG R04746.
- C05262 (S)-3-Hydroxydodecanoyl-CoA ⇌ C00001 H2O + C03221 2-trans-Dodecenoyl-CoA in the mitochondrial. R04170 C4 ((S)-3-Hydroxydodecanoyl-CoA<=>2-trans-Dodecenoyl-CoA+H2O) (EC 4.2.1.17, 4.2.1.74), encoded by FOX2_KLULA_KLLA0E13817g. KEGG R04170.
- C05258 (S)-3-Hydroxyhexadecanoyl-CoA ⇌ C00001 H2O + C05272 trans-Hexadec-2-enoyl-CoA in the mitochondrial. R04738 C4 ((S)-3-Hydroxyhexadecanoyl-CoA<=>trans-Hexadec-2-enoyl-CoA+H2O) (EC 4.2.1.17, 4.2.1.74), encoded by FOX2_KLULA_KLLA0E13817g. KEGG R04738.
- C05260 (S)-3-Hydroxytetradecanoyl-CoA ⇌ C00001 H2O + C05273 trans-Tetradec-2-enoyl-CoA in the mitochondrial. R04740 C4 ((S)-3-Hydroxytetradecanoyl-CoA<=>trans-Tetradec-2-enoyl-CoA+H2O) (EC 4.2.1.17, 4.2.1.74), encoded by FOX2_KLULA_KLLA0E13817g. KEGG R04740.
- C05268 (S)-Hydroxyhexanoyl-CoA ⇌ C00001 H2O + C05271 trans-Hex-2-enoyl-CoA in the mitochondrial. R04749 C4 ((S)-Hydroxyhexanoyl-CoA<=>trans-Hex-2-enoyl-CoA+H2O) (EC 4.2.1.17, 4.2.1.74), encoded by FOX2_KLULA_KLLA0E13817g. KEGG R04749.
- C00003 NAD+ + C05260 (S)-3-Hydroxytetradecanoyl-CoA ⇌ C05261 3-Oxotetradecanoyl-CoA + C00004 NADH + C00080 H+ in the cytoplasmic. R04739 C4 ((S)-3-Hydroxytetradecanoyl-CoA+NAD+<=>3-Oxotetradecanoyl-CoA+NADH+H+) (EC 1.1.1.211, 1.1.1.35), encoded by FOX2_KLULA_KLLA0E13817g or IFA38_KLLA0B09812g. KEGG R04739.

Subsystem: Fatty acid elongation